Caption: Intracellular osmolarity changes trigger cellular responses for volume regulation. Under hypertonic extracellular conditions, water extrudes from the cells and causes cell shrinkage, triggering a counter-response of regulatory volume increase (RVI). In this condition, the WNK-SPAK/OSR1 pathway is activated and phosphorylates NKCC1 and KCCs, resulting in NKCC1activation and KCCs inhibition. This subsequently leads to influx of Na+, K+ and Cl- via NKCC1 along with water, thus restoring cell volume. On the contrary, cell swelling due to hypotonic stress elicits regulatory volume decrease (RVD), in which the WNK-SPAK/OSR1 pathway remains inactive and NKCC1 and KCCs are dephosphorylated. This results in NKCC1 inhibition but stimulation of KCCs, which lead to KCC-mediated efflux of K+ and Cl- along with water, and cell volume decrease.
Paper: The WNK-SPAK/OSR1 Kinases and the Cation-Chloride Cotransporters as Therapeutic Targets for Neurological Diseases. Huachen Huang, et al. Aging Dis. 2019 Jun;10(3):626-636. PMC6538211, Figure 1
Pathway figure: Roles of CCC in cell volume regulation
